A KEGG ortholog group

The ortholog described above: glycolipid transfer protein
KEGG ortholog K27685
Symbol: GLTP

Genes in model organisms:
Homo sapiens (human): GLTP
Drosophila melanogaster (fruit fly): CG6299
